Szappanos2011_GeneticInteractionNetwork_YeastMetabolism (BioModels MODEL1107190000): Arginine and Proline Metabolism
Organism: Saccharomyces cerevisiae
33 reactions and 25 genes.

reaction | equation | compartment | EC | gene rule | PMID
AMID: amidase | 4 Guanidinobutanamide + H2O → 4 Guanidinobutanoate + Ammonium | cytosol | 3.5.1.4 | HER2 or AMD2 | -
CBPS: carbamoyl phosphate synthase glutamine hydrolysing | 2 ATP + L Glutamine + H2O + Bicarbonate → 2 ADP + Carbamoyl phosphate + L Glutamate + 2 H + Phosphate | cytosol | 6.3.5.5 | (CPA2 and CPA1) or URA2 | -
OCBTi: ornithine carbamoyltransferase irreversible | Carbamoyl phosphate + Ornithine → L Citrulline + H + Phosphate | cytosol | 2.1.3.3 | ARG3 | -
ARGSSr: argininosuccinate synthase reversible | L Aspartate + ATP + L Citrulline ⇌ AMP + N omega L Arginino succinate + H + Diphosphate | cytosol | 6.3.4.5 | ARG1 | -
ARGSL: argininosuccinate lyase | N omega L Arginino succinate ⇌ L Arginine + Fumarate | cytosol | 4.3.2.1 | ARG4 | -
ARGN: arginase | L Arginine + H2O → Ornithine + Urea | cytosol | 3.5.3.1 | CAR1 | -
ORNDC: Ornithine Decarboxylase | H + Ornithine → CO2 + Putrescine | cytosol | 4.1.1.17 | SPE1 | -
SPMS: spermidine synthase | S Adenosylmethioninamine + Putrescine → 5 Methylthioadenosine + H + Spermidine | cytosol | 2.5.1.16 | SPE3 | -
DXHPScm: deoxyhypusine synthase cytosolicmitochondrial | H2O [cytosol] + Spermidine [cytosol] + Ubiquinone 6 [mitochondria] → 1 3 Diaminopropane [cytosol] + 4 Aminobutanal [cytosol] + Ubiquinol 6 [mitochondria] | several | 1.5.99.6 | DYS1 | -
SPRMS: spermine synthase | S Adenosylmethioninamine + Spermidine → 5 Methylthioadenosine + H + Spermine | cytosol | 2.5.1.22 | SPE4 | -
ORNTA: ornithine transaminase | 2 Oxoglutarate + Ornithine → L Glutamate + L Glutamate 5 semialdehyde | cytosol | 2.6.1.13 | CAR2 | -
G5SADr: L glutamate 5 semialdehyde dehydratase reversible | L Glutamate 5 semialdehyde ⇌ 1 Pyrroline 5 carboxylate + H + H2O | cytosol | - | - | -
P5CR: pyrroline 5 carboxylate reductase | 1 Pyrroline 5 carboxylate + 2 H + Nicotinamide adenine dinucleotide phosphate reduced → Nicotinamide adenine dinucleotide phosphate + L Proline | cytosol | 1.5.1.2 | PRO3 | -
GLU5K: glutamate 5 kinase | ATP + L Glutamate → ADP + L Glutamate 5 phosphate | cytosol | 2.7.2.11 | PRO1 | -
G5SD: glutamate 5 semialdehyde dehydrogenase | L Glutamate 5 phosphate + H + Nicotinamide adenine dinucleotide phosphate reduced → L Glutamate 5 semialdehyde + Nicotinamide adenine dinucleotide phosphate + Phosphate | cytosol | 1.2.1.41 | PRO2 | -
G5SD2: glutamate 5 semialdehyde dehydrogenase | L Glutamate 5 phosphate + H + Nicotinamide adenine dinucleotide reduced → L Glutamate 5 semialdehyde + Nicotinamide adenine dinucleotide + Phosphate | cytosol | 1.2.1.41 | PRO2 | -
EHGLAT: L erythro 4 Hydroxyglutamate2 oxoglutarate aminotransferase | 2 Oxoglutarate + L erythro 4 Hydroxyglutamate → 4 Hydroxy 2 oxoglutarate + L Glutamate | cytosol | 2.6.1.1 | AAT2 | -
EHGLATp: L erythro 4 Hydroxyglutamate2 oxoglutarate aminotransferase peroxisomal | 2 Oxoglutarate + L erythro 4 Hydroxyglutamate → 4 Hydroxy 2 oxoglutarate + L Glutamate | peroxisome | 2.6.1.1 | AAT2 | -
G5SADrm: L glutamate 5 semialdehyde dehydratase reversible mitochondrial | L Glutamate 5 semialdehyde ⇌ 1 Pyrroline 5 carboxylate + H + H2O | mitochondria | - | - | -
HPROa: L hydroxyproline reductase NAD | L 1 Pyrroline 3 hydroxy 5 carboxylate + 2 H + Nicotinamide adenine dinucleotide reduced → trans 4 Hydroxy L proline + Nicotinamide adenine dinucleotide | cytosol | 1.5.1.2 | PRO3 | -
HPROb: L hydroxyproline reductase NADP | L 1 Pyrroline 3 hydroxy 5 carboxylate + 2 H + Nicotinamide adenine dinucleotide phosphate reduced → trans 4 Hydroxy L proline + Nicotinamide adenine dinucleotide phosphate | cytosol | 1.5.1.2 | PRO3 | -
HPROxm: L hydroxyproline dehydrogenase NAD mitochondrial | trans 4 Hydroxy L proline + Nicotinamide adenine dinucleotide → L 1 Pyrroline 3 hydroxy 5 carboxylate + 2 H + Nicotinamide adenine dinucleotide reduced | mitochondria | 1.5.1.12 | PUT2 | -
PHCDm: L 1 pyrroline 3 hydroxy 5 carboxylate dehydrogenase | L 1 Pyrroline 3 hydroxy 5 carboxylate + 2 H2O + Nicotinamide adenine dinucleotide → L erythro 4 Hydroxyglutamate + H + Nicotinamide adenine dinucleotide reduced | mitochondria | 1.5.1.12 | PUT2 | -
4HGLSDm: L 4 hydroxyglutamate semialdehyde dehydrogenase mitochondrial | L 4 Hydroxyglutamate semialdehyde + H2O + Nicotinamide adenine dinucleotide ⇌ L erythro 4 Hydroxyglutamate + 2 H + Nicotinamide adenine dinucleotide reduced | mitochondria | 1.5.1.12 | PUT2 | -
EHGLATm: L erythro 4 Hydroxyglutamate2 oxoglutarate aminotransferase mitochondrial | 2 Oxoglutarate + L erythro 4 Hydroxyglutamate → 4 Hydroxy 2 oxoglutarate + L Glutamate | mitochondria | 2.6.1.1 | AAT1 | -
ACGSm: N acteylglutamate synthase mitochondrial | Acetyl CoA + L Glutamate → N Acetyl L glutamate + Coenzyme A + H | mitochondria | 2.3.1.1 | ARG7 or ARG2 | -
ACGKm: acetylglutamate kinase mitochondrial | N Acetyl L glutamate + ATP → N Acetyl L glutamyl 5 phosphate + ADP | mitochondria | 2.7.2.8 | ARG56 | -
AGPRim: N acetyl g glutamyl phosphate reductase irreversible mitochondrial | N Acetyl L glutamyl 5 phosphate + H + Nicotinamide adenine dinucleotide phosphate reduced → N Acetyl L glutamate 5 semialdehyde + Nicotinamide adenine dinucleotide phosphate + Phosphate | mitochondria | 1.2.1.38 | ARG56 | -
ACOTAim: acteylornithine transaminase irreversible mitochondrial | N Acetyl L glutamate 5 semialdehyde + L Glutamate → N2 Acetyl L ornithine + 2 Oxoglutarate | mitochondria | 2.6.1.11 | ARG8 | -
ORNTACim: ornithine transacetylase irreversible mitochondrial | N2 Acetyl L ornithine + L Glutamate → N Acetyl L glutamate + Ornithine | mitochondria | 2.3.1.35 | ARG7 | -
PHCHGSm: L 1 Pyrroline 3 hydroxy 5 carboxylate spontaneous conversion to L 4 Hydroxyglutamate semialdehyde mitochondrial | L 1 Pyrroline 3 hydroxy 5 carboxylate + H + H2O ⇌ L 4 Hydroxyglutamate semialdehyde | mitochondria | - | - | -
HPROym: L hydroxyproline dehydrogenase NADP mitochondrial | trans 4 Hydroxy L proline + Nicotinamide adenine dinucleotide phosphate → L 1 Pyrroline 3 hydroxy 5 carboxylate + 2 H + Nicotinamide adenine dinucleotide phosphate reduced | mitochondria | 1.5.1.12 | PUT2 | -
PRO1xm: proline oxidase NAD mitochondrial | Nicotinamide adenine dinucleotide + L Proline → 1 Pyrroline 5 carboxylate + 2 H + Nicotinamide adenine dinucleotide reduced | mitochondria | 1.5.1.2, 1.5.99.8 | PUT1 | -

Genes: PUT2, ARG56, ARG7, ARG2, ARG8, HER2, AMD2, CAR1, ARG4, ARG1, CPA2, CPA1, URA2, DYS1, AAT2, AAT1, PRO2, PRO1, PRO3, ARG3, SPE1, CAR2, PUT1, SPE3, SPE4